Pathway figure: This figure depicts the major pathways for glucose consumption in S. cereviseae
Paper: The quest for lower alcoholic wines. Antonio Caballero, et al. Microb Biotechnol. 2017 Mar;10(2):238-241. PMC5328826, F1
Automatic matches of the figure's words to Homo sapiens gene names (unchecked): DECR1, APRT, MFAP1, PLA2G15, ACSS2, ACCS, ATP8A2, ABCD1, AVP, ADH1A, ADH1B, ADH1C, ADH4, ADH5, ADH6, ADH7, ADHFE1

Caption: This figure depicts the major pathways for glucose consumption in S. cereviseae. In the presence of pyruvate (derived from the glycolysis), the favoured pathway (blue arrows) is the fermentation and production of ethanol. The synthesis of acetyl‐coA and the tricarboxylic acid cycle (TCA) are inhibited by catabolic repression due to the Crabtree effect. Eventually, and depending on the fermentation conditions and the available reducing power, products such as acetaldehyde, acetate and the derived product acetoin are accumulated at different proportions, influencing the final wine quality. On the other hand, glycerol is an osmotic protector. Gpd1p/Gpd2p use glyceraldehyde‐3‐phosphate derived from glycolysis, and its production is regulated according to cell demands.
